Curated chemical-gene interactions, Comparative Toxicogenomics Database
Organism: Mus musculus

The compound results in increased expression of protein:
- Ccl2, Ccl3, Cxcl1, Il18, Il1b (PMID 18938192)

Interactions in context:
- the compound promotes the reaction [Lipopolysaccharides results in increased expression of CCL2 protein] (PMID 18938192)
- the compound promotes the reaction [Lipopolysaccharides results in increased expression of CXCL1 protein] (PMID 18938192)
- the compound promotes the reaction [Lipopolysaccharides results in increased expression of FGA protein] (PMID 18938192)
- the compound promotes the reaction [Lipopolysaccharides results in increased expression of IL1B protein] (PMID 18938192)
- the compound promotes the reaction [Lipopolysaccharides results in decreased activity of PROC protein] (PMID 18938192)
- the compound promotes the reaction [Lipopolysaccharides results in increased expression of VWF protein] (PMID 18938192)

Compound: Latex (MeSH D007840)
